Organism: Homo sapiens
Source: HGNC, mainclass

Members (70):
- IGHA1, IGHA2, IGHD, IGHD1-1, IGHE, IGHG1, IGHG2, IGHG3, IGHG4, IGHJ1, IGHM, IGHV1-18, IGHV1-2, IGHV1-24, IGHV1-3, IGHV1-38-4, IGHV1-45, IGHV1-46, IGHV1-58, IGHV1-69, IGHV1-69-2, IGHV1-69D, IGHV1-8, IGHV2-26, IGHV2-5, IGHV2-70, IGHV2-70D, IGHV3-11, IGHV3-13, IGHV3-15, IGHV3-16, IGHV3-20, IGHV3-21, IGHV3-23, IGHV3-30, IGHV3-30-3, IGHV3-30-5, IGHV3-33, IGHV3-35, IGHV3-38, IGHV3-38-3, IGHV3-43, IGHV3-43D, IGHV3-48, IGHV3-49, IGHV3-53, IGHV3-64, IGHV3-64D, IGHV3-66, IGHV3-7
- IGHV3-72, IGHV3-73, IGHV3-74, IGHV3-9, IGHV4-28, IGHV4-30-2, IGHV4-30-4, IGHV4-31, IGHV4-34, IGHV4-38-2, IGHV4-39, IGHV4-4, IGHV4-59, IGHV4-61, IGHV5-10-1, IGHV5-51, IGHV6-1, IGHV7-4-1, IGHV7-81, IGHV8-51-1

Category: Immunoglobulin heavy locus at 14q32.33